Pathway: glycerophospholipid metabolism
Organism: Chlorobium phaeobacteroides (strain DSM 266 / SMG 266 / 2430)

Class: Membrane lipid metabolism

Member: Glycerol-3-phosphate dehydrogenase [NAD(P)+], gene gpsA (Cpha266_2580), UniProt A1BJJ1, EC 1.1.1.94
  dihydroxyacetone phosphate + NADH + H(+) => sn-glycerol 3-phosphate + NAD(+) [RHEA:11092]
  dihydroxyacetone phosphate + NADPH + H(+) => sn-glycerol 3-phosphate + NADP(+) [RHEA:11096]
  Location: Cytoplasm
  Function: Catalyzes the reduction of the glycolytic intermediate dihydroxyacetone phosphate (DHAP) to sn-glycerol 3-phosphate (G3P), the key precursor for phospholipid synthesis.
  Evidence for the pathway: by sequence model
